Model describes how GPR35 in the ACC region controls inflammation through the Nr4a1/PI3K/AKT signaling pathway, thereby mitigating the critical role of NP
Activation of GPR35 in the Anterior Cingulate Cortex Alleviates Neuropathic Pain and Depression‐Related Behavior. Jianling Xu, et al. CNS Neurosci Ther. 2026 Apr;32(4). PMC13140911, F8

The model describes how GPR35 in the ACC region controls inflammation through the Nr4a1/PI3K/AKT signaling pathway, thereby mitigating the critical role of NP. Sciatic nerve injury led to a significant increase in the expression of GPR35 in the ACC region of mice. This increased interaction with Nr4a1 can activate the PI3K/AKT signaling pathway, thereby reducing neuroinflammation and playing a role in alleviating hyperalgesia and depressive behavior in mice. ACC, anterior cingulate cortex

Possible Homo sapiens genes, matched automatically to the figure's text: GPR35, NR4A1, CD68, IL6, IL10
Possible Mus musculus genes, matched automatically to the figure's text: Gpr35, Nr4a1, Cd68, Il1, Il6, Il10, kkt
